Integrated Transcriptomics and Metabolomics Analysis of the Fructan Metabolism Response to Low-Temperature Stress in Garlic
Integrated Transcriptomics and Metabolomics Analysis of the Fructan Metabolism Response to Low-Temperature Stress in Garlic. Haiyan Bian, et al. Genes (Basel). 2023 Jun;14(6). PMC10298409, F11

Analysis of the garlic sugar metabolic pathway under low temperatures

Text mining of the figure suggests these Homo sapiens genes: GPI, UGP2, GALE, GLA
